Relations of Homo sapiens NINL in Comparative Toxicogenomics Database, through Pathway Commons
Pathway Commons computed the links between genes from records about chemicals. Many just mean that two genes share a chemical or a treatment in the cited papers.

NINL has its expression controlled by INS [PMID 28628672]; TGFB1 [PMID 30165855].
NINL is affected by 17beta-estradiol [PMID 30165855]; 2-palmitoylglycerol [PMID 37199045]; 3-isobutyl-1-methyl-7H-xanthine [PMID 28628672]; 4,4'-sulfonyldiphenol [PMID 28628672, 31601247]; Enterolactone [PMID 19167446]; Lasiocarpine [PMID 32234424, 35690182]; N-Nitrosopyrrolidine [PMID 32234424, 35690182]; O-methyleugenol [PMID 32234424, 35690182]; Resveratrol [PMID 19167446]; Vitamin E [PMID 19244175]; Zinc deficiency [PMID 18593933]; acrylamide [PMID 32763439]; aflatoxin B1 [PMID 27153756, 30157460, 32234424, 35690182]; benzo[a]pyrene [PMID 19770486, 27901495, 30157460, 32234424, 35690182]; benzo[e]pyrene [PMID 30157460]; bisphenol F [PMID 28628672]; butanal [PMID 26079696]; cadmium atom [PMID 35301059]; cinnamaldehyde [PMID 19524605]; clothianidin [PMID 35690182]; cobalt dichloride [PMID 19376846]; copper(II) sulfate [PMID 19549813]; coumestrol [PMID 19167446]; crocidolite asbestos [PMID 29523930]; dexamethasone [PMID 28628672].
NINL is affected by fulvestrant [PMID 31601247]; indometacin [PMID 28628672]; lead(0) [PMID 28903495]; leflunomide [PMID 28988120]; methapyrilene [PMID 30157460]; methotrexate [PMID 17400583]; nickel atom [PMID 24768652, 25583101]; nickel sulfate [PMID 22714537]; perfluorooctane-1-sulfonic acid [PMID 27153767]; valproic acid [PMID 17963808, 23179753, 25979313, 28001369, 29154799].